MNXR175049: xenobiotic-transporting ATPase

Reaction: H(+) (MNXM1) [side 1] + ADP (MNXM40333) [side 1] + Thiostrepton (MNXM740940) [side 2] + phosphate (MNXM9) [side 1] = ATP (MNXM3) [side 1] + Thiostrepton (MNXM740940) [side 1] + H2O (WATER) [side 1]
Mass and charge balanced. Transport between compartments.
Compounds:
- H(+) (MNXM1; mnx:PROTON), H, charge 1, SMILES [H+]
- ADP (MNXM40333; chebi:456216), C10H12N5O10P2, charge -3, SMILES NC1=NC=NC2=C1N=CN2[C@@H]1O[C@H](COP(=O)([O-])OP(=O)([O-])[O-])[C@@H](O)[C@H]1O
- Thiostrepton (MNXM740940; seedM:cpd08845), C72H86N19O18S5, charge 1, SMILES C=C(NC(=O)C(=C)NC(=O)C1=CSC(C2=N[C@@H]3C4=CSC(=N4)[C@H]4NC(=O)C5=CSC(=N5)[C@H](C(C)(O)[C@@H](C)O)NC(=O)[C@H]5CSC(=N5)/C(=C/C)NC(=O)[C@H]([C@@H](C)O)NC(=O)C5=CSC(=N5)[C@]3(CC2)NC(=O)[C@H](C)NC(=O)C(=C)NC(=O)[C@H](C)NC(=O)[C@H]([C@@H](C)CC)[NH2+][C@@H]2C=CC3=C([C@H](C)O)C=C(N=C3[C@H]2O)C(=O)O[C@@H]4C)=N1)C(N)=O
- phosphate (MNXM9; chebi:43474), HO4P, charge -2, SMILES [H]OP(=O)([O-])[O-]
- ATP (MNXM3; chebi:30616), C10H12N5O13P3, charge -4, SMILES NC1=NC=NC2=C1N=CN2[C@@H]1O[C@H](COP(=O)([O-])OP(=O)([O-])OP(=O)([O-])[O-])[C@@H](O)[C@H]1O
- H2O (WATER; mnx:WATER), H2O, charge 0, SMILES [H]O[H]
EC numbers: 3.6.3.44 (Transferred entry: 7.6.2.2)

The same reaction in each source database:
- ModelSEED rxn18746 (xenobiotic-transporting ATPase; 3.6.3.44-RXN.ce.metaexp.CPD-13481_CPD-13481; ATP phosphohydrolase (steroid-exporting); ATP phosphohydrolase (xenobiotic-exporting); MDR protein; P-glycoprotein; PDR protein; multidrug-resistance protein; pleiotropic-drug-resistance protein; steroid-transporting ATPase): H2O [inside] + ATP [inside] + Thiostrepton [inside] = ADP [inside] + Phosphate [inside] + H+ [inside] + Thiostrepton [outside]
